yybP-ykoY regulon
Roseiflexus castenholzii DSM 13941, RegPrecise 3

Regulator family: RF00080
Regulog: yybP-ykoY - Chloroflexia
Regulator type: RNA regulatory element
Size: 1 genes in 1 operons
Method: comparative genomics reconstruction; positions are relative to the first gene's start codon

Regulated operons:
Operon atcL
  Element: TAGTCGTAGATGGGG... at -150 (score 50.5)
  atcL (Rcas_0372): Calcium-transporting ATPase (EC 3.6.3.8)
